Caption: The pathway from the psychosocial determinants of health to chronic disease.
Paper: Economic Rationality in Choosing between Short-Term Bad-Health Choices and Longer-Term Good-Health Choices. David Campbell. Int J Environ Res Public Health. 2013 Nov;10(11):5971-5988. PMC3863881, F1
Pathway figure: The pathway from the psychosocial determinants of health to chronic disease
